Fur regulon
Erwinia amylovora ATCC 49946, RegPrecise 3

Biological process: Iron homeostasis
Effector: Iron ion, (Fe2+)
Regulator family: FUR
Regulator locus tag: EAM_1151
Regulog: Fur - Enterobacteriales
Regulator type: Transcription factor
Regulation mode: repressor (activator)
Size: 24 genes in 14 operons
Method: comparative genomics reconstruction; positions are relative to the first gene's start codon

Regulated operons:
- ftnA. Site: TGGAATGATTATCAATTAC at -131 (score 4.4). Genes: ftnA (EAM_2940): ferritin.
- hmuR. Sites: TTTGTTGATAATGATTATC at -140 (score 4.2); GATAATGATTATCATTTGT at -134 (score 5.1). Genes: hmuR (EAM_1726): TonB-dependent outer membrane receptor.
- EAM_1649. Sites: TAATATGATAATGATTATC at -41 (score 4.7); GATAATGATTATCATTAGC at -35 (score 5.5); GATTATCATTAGCATAACC at -29 (score 4). Genes: EAM_1649: hypothetical protein.
- sapA-sapB-sapC-sapD-sapF. Sites: GTTAATAATAATCATTCTC at -198 (score 5.1); AATAATCATTCTCATTATC at -192 (score 5.2). Genes: sapA (EAM_1842): ABC peptide transport periplasmic protein; sapB (EAM_1843): ABC peptide transport permease protein; sapC (EAM_1844): ABC peptide transport permease protein; sapD (EAM_1845): ABC peptide transport ATPase protein; sapF (EAM_1846): ABC peptide transport ATPase protein.
- yiuA. Site: AAGAATGATAATATTTATC at -48 (score 4.5). Genes: yiuA (EAM_2096): siderophore ABC transporter, substrate binding periplasmic protein.
- yiuB-yiuC. Sites: GATAAGTATTATCATTTGC at -61 (score 4.5); GGTATTGATAATGAGTTTA at -10 (score 4). Genes: yiuB (EAM_2216): ferric-enterobactin ABC-transporter, permease component; yiuC (EAM_2215): ferric-enterobactin ABC transporter ATP-binding protein.
- yjjZ. Sites: CAAAGTGATAATGATTAAC at -70 (score 4.3); GATAATGATTAACATATGC at -64 (score 4.3); GCTATTGGTAATCATTATC at -47 (score 4.9); GGTAATCATTATCATTTAT at -41 (score 4.8). Genes: yjjZ (EAM_0565): putative membrane protein.
- hmsT. Sites: ATAAATGATAATGATTACC at -224 (score 4.5); GATAATGATTACCAATAGC at -218 (score 4.8); GCATATGTTAATCATTATC at -201 (score 4.3); GTTAATCATTATCACTTTG at -195 (score 4.4). Genes: hmsT (EAM_0564): diguanylate cyclase, involved in hemin storage.
- hemS-hemT-hemU-hemV. Sites: TTTGTTGATAATGATTATC at -65 (score 4.2); GATAATGATTATCATTCCA at -59 (score 4.8). Genes: hemS (EAM_1642): hemin transport protein; hemT (EAM_1641): hemin ABC transporter, substrate-binding protein; hemU (EAM_1640): hemin transport ABC permease protein; hemV (EAM_1639): hemin transport system ATP-binding protein.
- yhhY. Sites: GGCAATAATAATCATTATC at -118 (score 4.9); AATAATCATTATCATTCGC at -112 (score 4.9). Genes: yhhY (EAM_3278): GCN5-related N-acetyltransferase.
- EAM_2941. Sites: GAAACTGATAATAATAATC at -41 (score 4.1); GATAATAATAATCATTTTC at -35 (score 5.5); AATAATCATTTTCTTTTGC at -29 (score 4.1). Genes: EAM_2941: Fe3+-hydroxamate ABC transporter, periplasmic component.
- foxR. Sites: AAAAAAGATAATAATTCTC at -123 (score 4.4); GATAATAATTCTCATTTAC at -117 (score 5). Genes: foxR (EAM_0358): TonB-dependent siderophore receptor.
- yijD-ycdO-ycdB. Site: GATAATGATAATCCCTATC at -80 (score 4.6). Genes: yijD (EAM_2059): iron permease FTR1; ycdO (EAM_2058): Ferrous ion transport periplasmic protein; ycdB (EAM_2057): Dyp-type peroxidase.
- ubiF. Site: GGTAATGATAACCATTAGC at -51 (score 4.9). Genes: ubiF (EAM_2094): flavoprotein monooxygenase.
